# (R,R)-butanediol degradation (PWY3O-246)

Organism: Pseudomonas aeruginosa PAO1
Source: PAMDB

## Proteins
2,3-butanediol dehydrogenase (PA4153)

## Metabolites
NAD+; (R,R)-2,3-butanediol; (R)-acetoin; NADH; H+